QRFPR: pathway-derived functional interactions
Reactome functional interaction network. Organism: Homo sapiens.

QRFPR is acted on by [catalysis, shared input] CYSLTR1, CYSLTR2.
QRFPR is functionally linked, without direction, to [same complex, shared input] GNA11, GNA14, GNA15, GNAQ, GNB1, GNG2, QRFP.